IL-1 signaling pathway
Organism: Mus musculus. WikiPathways WP37.
Classified as: interleukin-1 signaling pathway

The interleukin 1 family of cytokines includes interleukin-1 alpha (IL1A), beta (IL1B) and the IL-1 receptor antagonist (IL1RN). These bind to the IL-1 receptor (IL1R1) as well as its decoy receptor, IL1R2. Upon binding to the ligands, interleukin-1 alpha or beta, IL1R1 interacts with IL-1 receptor accessory protein (IL1RAP) to activate the MAPK/JNK signaling modules. The MAPK pathway leads to activation of NFkB complex. As both IL-1 and TNF alpha stimulate the MAPK signaling module and activate NFkB, they are synergistic and complement each other's activity.

Source: NetPath

Steps of the pathway:
- Il1r1 leads to Il1rap
- Il1r1 leads to Irak2
- Il1rap leads to TOLLIP
- Il1rap leads to Sirpa
- Il1rap leads to Irak1
- Il1rap leads to Myd88
- TOLLIP leads to TOLLIP
- Sirpa leads to PTPN11
- Irak1 leads to TOLLIP
- Irak1 leads to IRAK3
- Irak1 leads to Irak2
- Irak1 leads to Irak1
- Irak1 -- Myd88
- Irak1 leads to Traf6
- Irak1 -- Traf6
- IRAK3 leads to IRAK3
- Irak2 leads to IRAK3
- Irak2 leads to Irak2
- Myd88 leads to IRAK3
- Myd88 leads to IRAK4
- Myd88 leads to Irak2
- Myd88 leads to Irak1
- Myd88 leads to MAPK8
- Traf6 -- Traf6
- Traf6 leads to PRKCZ
- Traf6 leads to SQSTM1
- MAP3K7 leads to MAP3K14
- MAP3K7 -- MAP3K7IP2 (Tab2)
- Irak1 leads to MAP3K7
- Irak1 leads to MAP3K7IP2 (Tab2)
- D -- D
- D leads to MAP3K7IP2 (Tab2)
- D leads to MAP2K1
- MAP2K1 -- D
- D leads to MAPK3
- D leads to Irak1
- PTPN11 -- D
- MAP3K14 leads to MAP3K14
- MAP3K14 leads to CHUK
- CHUK leads to NFKBIB
- Traf6 leads to MAP3K14
- IKBKAP (Elp1) leads to CHUK
- Il1r1 -- D
- Il1r1 leads to TOLLIP
- Traf6 -- Il1r2
- Traf6 leads to Il1rap
- MAP3K7IP1 (Tab1) leads to MAP3K7IP2 (Tab2) (dashed line)
- CAPN1 leads to Il1a
- Il1a -- Il1a
- CASP1 leads to Il1b
- Il1b -- Il1b
- NFKB1 -- CY -> NU
- CY -> NU leads to NFKBIA (dashed line)
- IRAK4 -- IRAK4
- IRAK4 -- Irak1
- IRAK4 leads to Irak1

Also drawn, without a connecting line: MAP3K7IP2 (Tab2); MAP3K7; Irak4; Gene Symbol; CAPNS1; CHUK; Traf6; MAP3K7IP1 (Tab1)

Gene products (37): Il1rap, Sirpa, Peli1, Irak1, Irak2, Mapk1, Irak4, Map3k14, Nfkbia, Map2k1, Chuk, Map3k7, Rela, Il1b, Il1a, Traf6, Il1r1, Il1rn, Irak3, Mapk3, Capn1, Tab2, Plcg1, Prkcz, Tab1, Nfkb1, Capns1, Nfkbib, Il1r2, Ptpn11, Mapk8, Casp1, Sqstm1, Elp1, Tollip, Akt1, Myd88

Diagram labels: Accession Number: NetPath 13; Receptor; CY->EX; Ligand; Molecule in the pathway; PM -> CY; Proteins in a complex interaction; Enzyme complex; Molecular association; (Protein-protein interaction); Reaction through unknown mechanisms/molecules; Autophosphorylation; Acetylation; CY -> NU; Deacetylation; Glycosylation; Methylation; Demethylation; Palmitoylation; Phosphorylation; Dephosphorylation; Proteolytic cleavage; Sumoylation; Desumoylation; Ubiquitination; Deubiquitination; Activation; Inhibition; Cytoplasm; Extracellular; Endosome; Golgi apparatus; Mitochondria; Nucleus; Plasma membrane